Target: HSPE1
Organism: Homo sapiens
Identifier: P61604
Protein name: 10 kDa heat shock protein, mitochondrial

Regulation collected from pathway and interaction resources:
Signalling regulators without a cited paper, each acts on HSPE1: TRIM24 [PhosphoPoint]
MYC (Myc proto-oncogene protein) induces transcription of HSPE1 [DoRothEA-A, ENCODE-proximal, HTRI, HTRIdb, RegNetwork, TFactS, TRED, DoRothEA confidence A; PMID 11983916, 12695333, 14519204]
ESR1 (Estrogen receptor) regulates transcription of HSPE1 [HTRIdb; PMID 18414489]
FOXP3 (Forkhead box protein P3) regulates transcription of HSPE1 [HTRIdb; PMID 20554955]
Binding partners, no direction known: APLP1 [HPRD, SPIKE; PMID 16169070]; CRMP1 [HPRD, SPIKE; PMID 16169070]; EEF1A1 [HPRD, SPIKE; PMID 16169070]; ERG28 [HPRD, SPIKE; PMID 16169070]; GBP2 [HPRD, SPIKE; PMID 16169070]; LRIF1 [HPRD, SPIKE; PMID 16169070]; SAT1 [HPRD, SPIKE; PMID 16169070]; TLE1 [HPRD, SPIKE; PMID 16169070]; UNC119 [HPRD, SPIKE; PMID 16169070]; ZHX1 [HPRD, SPIKE; PMID 16169070, 16713569]

Intercellular roles and location: intracellular
NetPath pathways: Epidermal growth factor receptor (EGFR)